Regulon: HrcA regulon
Species: Thauera sp. MZ1T
Database: RegPrecise 3
Biological process: Heat shock response
Effector: Heat shock
Regulator family: HrcA
Regulator locus tag: Tmz1t_1724
Regulog: HrcA - Various betaproteobacteria
Regulator type: Transcription factor
Regulation mode: repressor
Size: 3 genes in 2 operons
Method: comparative genomics reconstruction; positions are relative to the first gene's start codon

Regulated operons:
Operon rpoH
  Site: TTAGCACTCTCACGCCCCGAGTGCTAA at -55 (score 7.1)
  rpoH (Tmz1t_1062): Heat shock response RNA polymerase sigma factor RpoH (Sigma 32)
Operon groS-groL
  Site: TTAGCACTCGTTGGCGTCGAGTGCTAA at -144 (score 7.5)
  groS (Tmz1t_1419): Heat shock protein 60 family co-chaperone GroES
  groL (Tmz1t_1420): Heat shock protein 60 family chaperone GroEL
